Mammalian target of rapamycin signaling pathway and its interaction with EZH2 expression in hepatocellular carcinoma: Mechanisms and implications
Radiomics and molecular analysis: Bridging the gap for predicting hepatocellular carcinoma prognosis. Chun-Han Cheng, et al. World J Clin Cases. 2025 Feb 6;13(4). PMC11586797, F1

Mammalian target of rapamycin signaling pathway and its interaction with EZH2 expression in hepatocellular carcinoma: Mechanisms and implications. Illustration of the mammalian target of rapamycin (mTOR) signaling pathway and its interaction with EZH2 expression in hepatocellular carcinoma (HCC). The figure highlights key components of the mTOR pathway, including upstream regulators (e.g., PI3K/AKT) and downstream effectors that influence cell proliferation, survival, and metabolism. EZH2, a critical epigenetic regulator, is shown to be modulated by mTOR signaling, contributing to tumor progression, invasion, and poor prognosis in HCC. The interplay between mTOR activation and elevated EZH2 expression suggests a mechanistic link that promotes cancer aggressiveness, making these pathways potential therapeutic targets. Arrows indicate signaling cascades and molecular interactions involved in HCC development. HCC: Hepatocellular carcinoma; IRS: Insulin receptor substrate; PI3K: Phosphoinositide 3-kinase; PTEN: Phosphatase and tensin homologue; PDK1: 3-Phosphoinositide-dependent kinase 1; AKT: Protein kinase B; mTOR: Mammalian target of rapamycin; EZH2: Enhancer of zeste homolog 2

Possible Homo sapiens genes, matched automatically to the figure's text: PDK1, MTOR, PTEN, EZH2
